DPY19L3
Organism: Homo sapiens
Identifier: Q6ZPD9
Protein name: Protein C-mannosyl-transferase DPY19L3

Regulation collected from pathway and interaction resources:
AR (Androgen receptor) regulates transcription of DPY19L3 [HTRIdb; PMID 20610535]

Intercellular roles and location: intracellular, peripheral, transmembrane